Pathway: glycine biosynthesis
Organism: Gloeobacter violaceus (strain ATCC 29082 / PCC 7421)

Class: Amino-acid biosynthesis

Sub-pathway: glycine from L-serine
Step 1 of 1: Serine hydroxymethyltransferase, gene glyA (glr4369), UniProt Q7ND67, EC 2.1.2.1
  (6R)-5,10-methylene-5,6,7,8-tetrahydrofolate + glycine + H2O = (6S)-5,6,7,8-tetrahydrofolate + L-serine [RHEA:15481]
  Cofactors: pyridoxal 5'-phosphate
  Location: Cytoplasm
  Evidence for the pathway: by sequence model
